Recon3D: Peptide metabolism
Organism: Homo sapiens
242 reactions.

reaction | equation | compartment | EC | gene rule | PMID
Metabolism (Formation/Degradation) of AlaArgCys | 2 H2O + Alanyl-Arginyl-Cysteine <-> L-Alanine + L-Cysteine + L-Arginine | cytosol | - | - | -
Metabolism (Formation/Degradation) of AlaArgGly | 2 H2O + Alanyl-Arginyl-Glycine <-> L-Alanine + Glycine + L-Arginine | cytosol | - | - | -
Metabolism (Formation/Degradation) of AlaAsnLeu | 2 H2O + Alanyl-Asparaginyl-Leucine <-> L-Alanine + L-Asparagine + L-Leucine | cytosol | - | - | -
Metabolism (Formation/Degradation) of AlaGlyLys | 2 H2O + Alanyl-Glycyl-Lysine <-> L-Alanine + Glycine + L-Lysine | cytosol | - | - | -
Metabolism (Formation/Degradation) of AlaHisAla | 2 H2O + Alanyl-Histidyl-Alanine <-> 2 L-Alanine + L-Histidine | cytosol | - | - | -
Metabolism (Formation/Degradation) of AlaLysThr | 2 H2O + Alanyl-Lysine-Threonine <-> L-Alanine + L-Threonine + L-Lysine | cytosol | - | - | -
Metabolism (Formation/Degradation) of ArgAlaPhe | 2 H2O + Arginyl-Alanine-Phenylalanine <-> L-Alanine + L-Arginine + L-Phenylalanine | cytosol | - | - | -
Metabolism (Formation/Degradation) of ArgAlaThr | 2 H2O + Arginyl-Alanyl-Threonine <-> L-Alanine + L-Threonine + L-Arginine | cytosol | - | - | -
Metabolism (Formation/Degradation) of AspAlaArg | 2 H2O + Asparaginyl-Alanyl-Arginine <-> L-Aspartate + L-Alanine + L-Arginine | cytosol | - | - | -
Metabolism (Formation/Degradation) of GluTrpAla | 2 H2O + Glutamyl-Tryptophanyl-Alanine <-> L-Glutamate + L-Alanine + L-Tryptophan | cytosol | - | - | -
Metabolism (Formation/Degradation) of HisGlnAla | 2 H2O + Histidyl-Glutaminyl-Alanine <-> L-Alanine + L-Glutamine + L-Histidine | cytosol | - | - | -
Metabolism (Formation/Degradation) of HisLysAla | 2 H2O + Histidyl-Lysyl-Alanine <-> L-Alanine + L-Lysine + L-Histidine | cytosol | - | - | -
Metabolism (Formation/Degradation) of LeuAlaArg | 2 H2O + Leucyl-Alanyl-Arginine <-> L-Alanine + L-Arginine + L-Leucine | cytosol | - | - | -
Metabolism (Formation/Degradation) of PheLysAla | 2 H2O + Phenylalanyl-Lysyl-Alanine <-> L-Alanine + L-Lysine + L-Phenylalanine | cytosol | - | - | -
Metabolism (Formation/Degradation) of SerArgAla | 2 H2O + Seryl-Arginyl-Alanine <-> L-Alanine + L-Serine + L-Arginine | cytosol | - | - | -
Metabolism (Formation/Degradation) of TrpAlaPro | 2 H2O + Tryptophanyl-Alanyl-Proline <-> L-Alanine + L-Tryptophan + L-Proline | cytosol | - | - | -
Metabolism (Formation/Degradation) of TrpArgAla | 2 H2O + Tryptophanyl-Arginyl-Alanine <-> L-Alanine + L-Arginine + L-Tryptophan | cytosol | - | - | -
Metabolism (Formation/Degradation) of TyrAla | H2O + Tyrosyl-Alanine <-> L-Alanine + L-Tyrosine | cytosol | - | - | -
Metabolism (Formation/Degradation) of TyrAlaPhe | 2 H2O + Tyrosyl-Alaninyl-Phenylalanine <-> L-Alanine + L-Tyrosine + L-Phenylalanine | cytosol | - | - | -
Metabolism (Formation/Degradation) of ArgLeuPhe | 2 H2O + Arginyl-Leucyl-Phenylalanine <-> L-Arginine + L-Leucine + L-Phenylalanine | cytosol | - | - | -
Metabolism (Formation/Degradation) of ArgAlaAla | L-Arginine + D-Alanyl-D-Alanine <-> H2O + Arginyl-Alanyl-Alanine | cytosol | - | - | -
Metabolism (Formation/Degradation) of ArgArg | H2O + Arginyl-Arginine <-> 2 L-Arginine | cytosol | - | - | -
Metabolism (Formation/Degradation) of ArgArgLys | 2 H2O + Arginyl-Arginyl-Lysine <-> L-Lysine + 2 L-Arginine | cytosol | - | - | -
Metabolism (Formation/Degradation) of ArgArgMet | 2 H2O + Arginyl-Arginyl-Metheonine <-> 2 L-Arginine + L-Methionine | cytosol | - | - | -
Metabolism (Formation/Degradation) of ArgCysGly | 2 H2O + Arginyl-Cystinyl-Glycine <-> L-Cysteine + Glycine + L-Arginine | cytosol | - | - | -
Metabolism (Formation/Degradation) of ArgCysSer | 2 H2O + Arginyl-Cystinyl-Serine <-> L-Cysteine + L-Serine + L-Arginine | cytosol | - | - | -
Metabolism (Formation/Degradation) of ArgGluGlu | 2 H2O + Arginyl-Glutamyl-Glutamate <-> 2 L-Glutamate + L-Arginine | cytosol | - | - | -
Metabolism (Formation/Degradation) of ArgGluPro | 2 H2O + Arginyl-Glutamyl-Proline <-> L-Glutamate + L-Arginine + L-Proline | cytosol | - | - | -
Metabolism (Formation/Degradation) of ArgGlyGly | L-Arginine + Glycyl-Glycine <-> H2O + Arginyl-Glycyl-Glycine | cytosol | - | - | -
Metabolism (Formation/Degradation) of ArgHisThr | 2 H2O + Arginyl-Histidyl-Threonine <-> L-Threonine + L-Arginine + L-Histidine | cytosol | - | - | -
Metabolism (Formation/Degradation) of ArgLysAsp | 2 H2O + Arginyl-Lysyl-Aspartate <-> L-Aspartate + L-Lysine + L-Arginine | cytosol | - | - | -
Metabolism (Formation/Degradation) of ArgPheArg | 2 H2O + Arginyl-Phenylalanine-Arginine <-> 2 L-Arginine + L-Phenylalanine | cytosol | - | - | -
Metabolism (Formation/Degradation) of ArgProMet | 2 H2O + Arginyl-Prolyl-Methionine <-> L-Arginine + L-Methionine + L-Proline | cytosol | - | - | -
Metabolism (Formation/Degradation) of ArgProThr | 2 H2O + Arginyl-Prolyl-Threonine <-> L-Threonine + L-Arginine + L-Proline | cytosol | - | - | -
Metabolism (Formation/Degradation) of ArgSerSer | 2 H2O + Arginyl-Seryl-Serine <-> 2 L-Serine + L-Arginine | cytosol | - | - | -
Metabolism (Formation/Degradation) of ArgtyrVal | 2 H2O + Argtyrval <-> L-Arginine + L-Tyrosine + L-Valine | cytosol | - | - | -
Metabolism (Formation/Degradation) of ArgValCys | 2 H2O + Arginyl-Valyl-Cysteine <-> L-Cysteine + L-Arginine + L-Valine | cytosol | - | - | -
Metabolism (Formation/Degradation) of ArgValTrp | 2 H2O + Arginyl-Valyl-Tryptophan <-> L-Arginine + L-Tryptophan + L-Valine | cytosol | - | - | -
Metabolism (Formation/Degradation) of AsnAsnArg | 2 H2O + Asparaginyl-Asparaginyl-Arginine <-> 2 L-Asparagine + L-Arginine | cytosol | - | - | -
Metabolism (Formation/Degradation) of GluArgLeu | 2 H2O + Glutaminyl-Arginyl-Leucine <-> L-Glutamate + L-Arginine + L-Leucine | cytosol | - | - | -
Metabolism (Formation/Degradation) of HisArgCys | 2 H2O + Histidyl-Arginyl-Cysteine <-> L-Cysteine + L-Arginine + L-Histidine | cytosol | - | - | -
Metabolism (Formation/Degradation) of HisArgSer | 2 H2O + Histidyl-Arginyl-Serine <-> L-Serine + L-Arginine + L-Histidine | cytosol | - | - | -
Metabolism (Formation/Degradation) of HisPheArg | 2 H2O + Histidyl-Phenylalanyl-Arginine <-> L-Arginine + L-Histidine + L-Phenylalanine | cytosol | - | - | -
Metabolism (Formation/Degradation) of IleArgIle | 2 H2O + Isoleucyl-Arginyl-Isoleucine <-> L-Arginine + 2 L-Isoleucine | cytosol | - | - | -
Metabolism (Formation/Degradation) of IleGlyArg | 2 H2O + Isolecyl-Glycyl-Arginine <-> Glycine + L-Arginine + L-Isoleucine | cytosol | - | - | -
Metabolism (Formation/Degradation) of IleSerArg | 2 H2O + Isolecyl-Seryl-Arginine <-> L-Serine + L-Arginine + L-Isoleucine | cytosol | - | - | -
Metabolism (Formation/Degradation) of LeuProArg | 2 H2O + Leucyl-Prolyl-Arginine <-> L-Arginine + L-Leucine + L-Proline | cytosol | - | - | -
Metabolism (Formation/Degradation) of LeuTrpArg | 2 H2O + Leucyl-Tryptophanyl-Arginine <-> L-Arginine + L-Leucine + L-Tryptophan | cytosol | - | - | -
Metabolism (Formation/Degradation) of LysArgLeu | 2 H2O + H+ + Lysyl-Arginyl-Leucine <-> L-Lysine + L-Arginine + L-Leucine | cytosol | - | - | -
Metabolism (Formation/Degradation) of LysTrpArg | 2 H2O + Lysyl-Tryptophanyl-Arginine <-> L-Lysine + L-Arginine + L-Tryptophan | cytosol | - | - | -
Metabolism (Formation/Degradation) of MetArgLeu | 2 H2O + Methionyl-Arginyl-Leucine <-> L-Arginine + L-Methionine + L-Leucine | cytosol | - | - | -
Metabolism (Formation/Degradation) of MetGlyArg | 2 H2O + Methionyl-Glycyl-Arginine <-> Glycine + L-Arginine + L-Methionine | cytosol | - | - | -
Metabolism (Formation/Degradation) of MetPheArg | 2 H2O + Methionyl-Phenylalanyl-Arginine <-> L-Arginine + L-Methionine + L-Phenylalanine | cytosol | - | - | -
Metabolism (Formation/Degradation) of PheProArg | 2 H2O + Phenylalanyl-Prolyl-Arginine <-> L-Arginine + L-Phenylalanine + L-Proline | cytosol | - | - | -
Metabolism (Formation/Degradation) of ProArgAsp | 2 H2O + Prolyl-Arginyl-Aspartate <-> L-Aspartate + L-Arginine + L-Proline | cytosol | - | - | -
Metabolism (Formation/Degradation) of ProArgCys | 2 H2O + Prolyl-Arginyl-Cysteine <-> L-Cysteine + L-Arginine + L-Proline | cytosol | - | - | -
Metabolism (Formation/Degradation) of ProLeuArg | 2 H2O + Prolyl-Leucyl-Arginine <-> L-Arginine + L-Leucine + L-Proline | cytosol | - | - | -
Metabolism (Formation/Degradation) of ProProArg | 2 H2O + Prolyl-Prolyl-Arginine <-> L-Arginine + 2 L-Proline | cytosol | - | - | -
Metabolism (Formation/Degradation) of SerArgTrp | 2 H2O + Seryl-Arginyl-Tryptophan <-> L-Serine + L-Arginine + L-Tryptophan | cytosol | - | - | -
Metabolism (Formation/Degradation) of SerCysArg | 2 H2O + Seryl-Cysteinyl-Arginine <-> L-Cysteine + L-Serine + L-Arginine | cytosol | - | - | -
Metabolism (Formation/Degradation) of ThrArgtyr | 2 H2O + Threonyl-Arginyl-Tyrosine <-> L-Threonine + L-Arginine + L-Tyrosine | cytosol | - | - | -
Metabolism (Formation/Degradation) of ThrIleArg | 2 H2O + Threonyl-Isoleucyl-Arginine <-> L-Threonine + L-Arginine + L-Isoleucine | cytosol | - | - | -
Metabolism (Formation/Degradation) of ThrMetArg | 2 H2O + Threonyl-Methionyl-Arginine <-> L-Threonine + L-Arginine + L-Methionine | cytosol | - | - | -
Metabolism (Formation/Degradation) of ThrPheArg | 2 H2O + Threonyl-Phenylalanyl-Arginine <-> L-Threonine + L-Arginine + L-Phenylalanine | cytosol | - | - | -
Metabolism (Formation/Degradation) of ThrSerArg | 2 H2O + Threonyl-Seryl-Arginine <-> L-Serine + L-Threonine + L-Arginine | cytosol | - | - | -
Metabolism (Formation/Degradation) of ThrThrArg | 2 H2O + Threonyl-Threonyl-Arginine <-> 2 L-Threonine + L-Arginine | cytosol | - | - | -
Metabolism (Formation/Degradation) of TrpMetArg | 2 H2O + Tryptophanyl-Methionyl-Arginine <-> L-Arginine + L-Methionine + L-Tryptophan | cytosol | - | - | -
Metabolism (Formation/Degradation) of TyrArgGlu | 2 H2O + Tyrosyl-Arginyl-Glutamate <-> L-Glutamate + L-Arginine + L-Tyrosine | cytosol | - | - | -
Metabolism (Formation/Degradation) of TyrArgSer | 2 H2O + Tyrosyl-Arginyl-Serine <-> L-Serine + L-Arginine + L-Tyrosine | cytosol | - | - | -
Metabolism (Formation/Degradation) of TyrAspArg | 2 H2O + Tyrosyl-Aspartyl-Arginine <-> L-Aspartate + L-Arginine + L-Tyrosine | cytosol | - | - | -
Metabolism (Formation/Degradation) of TyrLeuArg | 2 H2O + Tyrosyl-Leucyl-Arginine <-> L-Arginine + L-Tyrosine + L-Leucine | cytosol | - | - | -
Metabolism (Formation/Degradation) of ValArgGly | 2 H2O + Valyl-Arginyl-Glycine <-> Glycine + L-Arginine + L-Valine | cytosol | - | - | -
Metabolism (Formation/Degradation) of ValPheArg | 2 H2O + Valyl-Phenylalanyl-Arginine <-> L-Arginine + L-Phenylalanine + L-Valine | cytosol | - | - | -
Metabolism (Formation/Degradation) of ValSerArg | 2 H2O + Valyl-Seryl-Arginine <-> L-Serine + L-Arginine + L-Valine | cytosol | - | - | -
Metabolism (Formation/Degradation) of CysSerMet | 2 H2O + Cystyl-Seryl-Methionine <-> L-Cysteine + L-Serine + L-Methionine | cytosol | - | - | -
Metabolism (Formation/Degradation) of AsnCysCys | 2 H2O + Asparaginyl-Cysteinyl-Cysteine <-> L-Asparagine + 2 L-Cysteine | cytosol | - | - | -
Metabolism (Formation/Degradation) of AsnMetPro | 2 H2O + Asparaginyl-Methionyl-Proline <-> L-Asparagine + L-Methionine + L-Proline | cytosol | - | - | -
Metabolism (Formation/Degradation) of AsnPheAsp | 2 H2O + Asparaginyl-Phenylalanyl-Aspartate <-> L-Aspartate + L-Asparagine + L-Phenylalanine | cytosol | - | - | -
Metabolism (Formation/Degradation) of AsnPheCys | 2 H2O + Asparaginyl-Phenylalanyl-Cysteine <-> L-Asparagine + L-Cysteine + L-Phenylalanine | cytosol | - | - | -
Metabolism (Formation/Degradation) of AsntyrGly | 2 H2O + Asparaginyl-Tyrosyl-Glycine <-> L-Asparagine + Glycine + L-Tyrosine | cytosol | - | - | -
Metabolism (Formation/Degradation) of AsntyrPhe | 2 H2O + Asparaginyl-Tyrosyl-Phenylalanine <-> L-Asparagine + L-Tyrosine + L-Phenylalanine | cytosol | - | - | -
Metabolism (Formation/Degradation) of AsntyrThr | 2 H2O + Asparaginyl-Tyrosyl-Threonine <-> L-Asparagine + L-Threonine + L-Tyrosine | cytosol | - | - | -
Metabolism (Formation/Degradation) of AspAsnGlu | 2 H2O + Aspartyl-Asparaginyl-Glutamate <-> L-Glutamate + L-Aspartate + L-Asparagine | cytosol | - | - | -
Metabolism (Formation/Degradation) of AspValAsn | 2 H2O + Aspartyl-Valyl-Asparagine <-> L-Aspartate + L-Asparagine + L-Valine | cytosol | - | - | -
Metabolism (Formation/Degradation) of CysAsnMet | 2 H2O + Cystyl-Asparaginyl-Methionine <-> L-Asparagine + L-Cysteine + L-Methionine | cytosol | - | - | -
Metabolism (Formation/Degradation) of CystyrAsn | 2 H2O + Cystyl-Tyrosyl-Asparagine <-> L-Asparagine + L-Cysteine + L-Tyrosine | cytosol | - | - | -
Metabolism (Formation/Degradation) of GlnAsnGln | 2 H2O + Glutaminyl-Asparaginyl-Glutamine <-> L-Asparagine + 2 L-Glutamine | cytosol | - | - | -
Metabolism (Formation/Degradation) of GluAsnLeu | 2 H2O + Glutaminyl-Asparaginyl-Leucine <-> L-Glutamate + L-Asparagine + L-Leucine | cytosol | - | - | -
Metabolism (Formation/Degradation) of GlyHisAsn | 2 H2O + Glycyl-Histidyl-Asparagine <-> L-Asparagine + Glycine + L-Histidine | cytosol | - | - | -
Metabolism (Formation/Degradation) of IleAsnHis | 2 H2O + Isoleucyl-Asparaginyl-Histidine <-> L-Asparagine + L-Histidine + L-Isoleucine | cytosol | - | - | -
Metabolism (Formation/Degradation) of LeuAsnAsp | 2 H2O + Leucyl-Asparaginyl-Aspartate <-> L-Aspartate + L-Asparagine + L-Leucine | cytosol | - | - | -
Metabolism (Formation/Degradation) of MetAsntyr | 2 H2O + Methionyl-Asparaginyl-Tyrosine <-> L-Asparagine + L-Methionine + L-Tyrosine | cytosol | - | - | -
Metabolism (Formation/Degradation) of PheAsnMet | 2 H2O + Phenylalanyl-Asparaginyl-Methionine <-> L-Asparagine + L-Methionine + L-Phenylalanine | cytosol | - | - | -
Metabolism (Formation/Degradation) of PhePheAsn | 2 H2O + Phenylalanyl-Phenylalaninyl-Asparagine <-> L-Asparagine + 2 L-Phenylalanine | cytosol | - | - | -
Metabolism (Formation/Degradation) of ProAsnCys | 2 H2O + Prolyl-Asparaginyl-Cysteine <-> L-Asparagine + L-Cysteine + L-Proline | cytosol | - | - | -
Metabolism (Formation/Degradation) of ThrAsntyr | 2 H2O + Threonyl-Asparaginyl-Tyrosine <-> L-Asparagine + L-Threonine + L-Tyrosine | cytosol | - | - | -
Metabolism (Formation/Degradation) of ValHisAsn | 2 H2O + Valyl-Histidyl-Asparagine <-> L-Asparagine + L-Histidine + L-Valine | cytosol | - | - | -
Metabolism (Formation/Degradation) of AspHisCys | 2 H2O + Aspartyl-Histidyl-Cysteine <-> L-Aspartate + L-Cysteine + L-Histidine | cytosol | - | - | -
Metabolism (Formation/Degradation) of AspGlu | H2O + Aspartyl-Glutamate <-> L-Glutamate + L-Aspartate | cytosol | - | - | -
Metabolism (Formation/Degradation) of AspGluPro | 2 H2O + Aspartyl-Glutamyl-Proline <-> L-Glutamate + L-Aspartate + L-Proline | cytosol | - | - | -
Metabolism (Formation/Degradation) of AspGluTrp | 2 H2O + Aspartyl-Glutamyl-Tryptophan <-> L-Glutamate + L-Aspartate + L-Tryptophan | cytosol | - | - | -
Metabolism (Formation/Degradation) of AspHisPro | 2 H2O + Aspartyl-Histidyl-Proline <-> L-Aspartate + L-Histidine + L-Proline | cytosol | - | - | -
Metabolism (Formation/Degradation) of AspLysGlu | 2 H2O + Aspartyl-Lysyl-Glutamate <-> L-Glutamate + L-Aspartate + L-Lysine | cytosol | - | - | -
Metabolism (Formation/Degradation) of AspLysHis | 2 H2O + Aspartyl-Lysyl-Histidine <-> L-Aspartate + L-Lysine + L-Histidine | cytosol | - | - | -
Metabolism (Formation/Degradation) of AspMetAsp | 2 H2O + Aspartyl-Methionyl-Aspartate <-> 2 L-Aspartate + L-Methionine | cytosol | - | - | -
Metabolism (Formation/Degradation) of AspProLys | 2 H2O + Aspartyl-Prolyl-Lysine <-> L-Aspartate + L-Lysine + L-Proline | cytosol | - | - | -
Metabolism (Formation/Degradation) of CysAspPhe | 2 H2O + Cystyl-Aspartyl-Phenylalanine <-> L-Aspartate + L-Cysteine + L-Phenylalanine | cytosol | - | - | -
Metabolism (Formation/Degradation) of HisAsp | H2O + Histidyl-Aspartate <-> L-Aspartate + L-Histidine | cytosol | - | - | -
Metabolism (Formation/Degradation) of IleAsp | H2O + Isolecyl-Aspartate <-> L-Aspartate + L-Isoleucine | cytosol | - | - | -
Metabolism (Formation/Degradation) of LeuAspLys | 2 H2O + Leucyl-Aspartyl-Lysine <-> L-Aspartate + L-Lysine + L-Leucine | cytosol | - | - | -
Metabolism (Formation/Degradation) of PheAsp | H2O + Phenylalanyl-Aspartate <-> L-Aspartate + L-Phenylalanine | cytosol | - | - | -
Metabolism (Formation/Degradation) of PheLeuAsp | 2 H2O + Phenylalanyl-Leucyl-Aspartate <-> L-Aspartate + L-Leucine + L-Phenylalanine | cytosol | - | - | -
Metabolism (Formation/Degradation) of TrpAspAsp | 2 H2O + Tryptophanyl-Aspartyl-Aspartate <-> 2 L-Aspartate + L-Tryptophan | cytosol | - | - | -
Metabolism (Formation/Degradation) of TrpValAsp | 2 H2O + Tryptophanyl-Valyl-Aspartate <-> L-Aspartate + L-Tryptophan + L-Valine | cytosol | - | - | -
Metabolism (Formation/Degradation) of TrpGlyAsp | 2 H2O + Tryptophanyl-Glycyl-Aspartate <-> L-Aspartate + Glycine + L-Tryptophan | cytosol | - | - | -
Metabolism (Formation/Degradation) of GlyHisLys | 2 H2O + Glycyl-Histidyl-Lysine <-> Glycine + L-Lysine + L-Histidine | cytosol | - | - | -
Metabolism (Formation/Degradation) of GlyLysCys | 2 H2O + Glycyl-Lysyl-Cysteine <-> L-Cysteine + Glycine + L-Lysine | cytosol | - | - | -
Metabolism (Formation/Degradation) of CysCys | H2O + Cystyl-Cysteine <-> 2 L-Cysteine | cytosol | - | - | -
Metabolism (Formation/Degradation) of CysGlnMet | 2 H2O + Cystyl-Glutaminyl-Methionine <-> L-Cysteine + L-Glutamine + L-Methionine | cytosol | - | - | -
Metabolism (Formation/Degradation) of CysGluHis | 2 H2O + Cystyl-Glutamyl-Histidine <-> L-Glutamate + L-Cysteine + L-Histidine | cytosol | - | - | -
Metabolism (Formation/Degradation) of CysGluTrp | 2 H2O + Cystyl-Glutamyl-Tryptophan <-> L-Glutamate + L-Cysteine + L-Tryptophan | cytosol | - | - | -
Metabolism (Formation/Degradation) of CysLeuThr | 2 H2O + Cystyl-Leucyl-Threonine <-> L-Cysteine + L-Threonine + L-Leucine | cytosol | - | - | -
Metabolism (Formation/Degradation) of HisCysCys | 2 H2O + Histidyl-Cystyl-Cysteine <-> 2 L-Cysteine + L-Histidine | cytosol | - | - | -
Metabolism (Formation/Degradation) of LysCysHis | 2 H2O + Lysyl-Cysteinyl-Histidine <-> L-Cysteine + L-Lysine + L-Histidine | cytosol | - | - | -
Metabolism (Formation/Degradation) of ProCys | H2O + Prolyl-Cysteine <-> L-Cysteine + L-Proline | cytosol | - | - | -
Metabolism (Formation/Degradation) of TyrCysGly | 2 H2O + Tyrosyl-Cysteinyl-Glycine <-> L-Cysteine + Glycine + L-Tyrosine | cytosol | - | - | -
Metabolism (Formation/Degradation) of TyrCysThr | 2 H2O + Tyrosyl-Cysteinyl-Threonine <-> L-Cysteine + L-Threonine + L-Tyrosine | cytosol | - | - | -
Metabolism (Formation/Degradation) of GluThr | H2O + Glutamyl-Threonine <-> L-Glutamate + L-Threonine | cytosol | - | - | -
Metabolism (Formation/Degradation) of GlnProGlu | 2 H2O + Glutaminyl-Prolyl-Glutamate <-> L-Glutamate + L-Glutamine + L-Proline | cytosol | - | - | -
Metabolism (Formation/Degradation) of GlnHisHis | 2 H2O + Glutaminyl-Histidyl-Histidine <-> L-Glutamine + 2 L-Histidine | cytosol | - | - | -
Metabolism (Formation/Degradation) of GlnHisLys | 2 H2O + Glutaminyl-Histidyl-Lysine <-> L-Glutamine + L-Lysine + L-Histidine | cytosol | - | - | -
Metabolism (Formation/Degradation) of GlnLysLys | 2 H2O + Glutaminyl-Lysyl-Lysine <-> L-Glutamine + 2 L-Lysine | cytosol | - | - | -
Metabolism (Formation/Degradation) of GlnLysTrp | 2 H2O + Glutaminyl-Lysyl-Tryptophan <-> L-Glutamine + L-Lysine + L-Tryptophan | cytosol | - | - | -
Metabolism (Formation/Degradation) of GlnTrpGlu | 2 H2O + Glutaminyl-Tryptophanyl-Glutamate <-> L-Glutamate + L-Glutamine + L-Tryptophan | cytosol | - | - | -
Metabolism (Formation/Degradation) of GlntyrLeu | 2 H2O + Glutaminyl-Tyrosyl-Leucine <-> L-Glutamine + L-Tyrosine + L-Leucine | cytosol | - | - | -
Metabolism (Formation/Degradation) of HisGluGln | 2 H2O + Histidyl-Glutamyl-Glutamine <-> L-Glutamate + L-Glutamine + L-Histidine | cytosol | - | - | -
Metabolism (Formation/Degradation) of HisMetGln | 2 H2O + Histidyl-Methionyl-Glutamine <-> L-Glutamine + L-Methionine + L-Histidine | cytosol | - | - | -
Metabolism (Formation/Degradation) of IleGlnGlu | 2 H2O + Isolecyl-Glutaminyl-Glutamate <-> L-Glutamate + L-Glutamine + L-Isoleucine | cytosol | - | - | -
Metabolism (Formation/Degradation) of LysGlnPhe | 2 H2O + Lysyl-Glutaminyl-Phenylalanine <-> L-Glutamine + L-Lysine + L-Phenylalanine | cytosol | - | - | -
Metabolism (Formation/Degradation) of MetGlntyr | 2 H2O + Methionyl-Glutaminyl-Tyrosine <-> L-Glutamine + L-Methionine + L-Tyrosine | cytosol | - | - | -
Metabolism (Formation/Degradation) of PheGlnPhe | 2 H2O + Phenylalanyl-Glutaminyl-Phenylalanine <-> L-Glutamine + 2 L-Phenylalanine | cytosol | - | - | -
Metabolism (Formation/Degradation) of PhetyrGln | 2 H2O + Phenylalanyl-Tyrosinyl-Glutamine <-> L-Glutamine + L-Tyrosine + L-Phenylalanine | cytosol | - | - | -
Metabolism (Formation/Degradation) of ProGlnPro | 2 H2O + Prolyl-Glutaminyl-Proline <-> L-Glutamine + 2 L-Proline | cytosol | - | - | -
Metabolism (Formation/Degradation) of ProValGln | 2 H2O + Prolyl-Valyl-Glutamine <-> L-Glutamine + L-Proline + L-Valine | cytosol | - | - | -
Metabolism (Formation/Degradation) of ThrGlnGlu | 2 H2O + Threonyl-Glutaminyl-Glutamate <-> L-Glutamate + L-Glutamine + L-Threonine | cytosol | - | - | -
Metabolism (Formation/Degradation) of ThrGlntyr | 2 H2O + Threonyl-Glutaminyl-Tyrosine <-> L-Glutamine + L-Threonine + L-Tyrosine | cytosol | - | - | -
Metabolism (Formation/Degradation) of TrpGlnGln | 2 H2O + Tryptophanyl-Glutaminyl-Glutamine <-> 2 L-Glutamine + L-Tryptophan | cytosol | - | - | -
Metabolism (Formation/Degradation) of TrptyrGln | 2 H2O + Tryptophanyl-Tyrosyl-Glutamine <-> L-Glutamine + L-Tyrosine + L-Tryptophan | cytosol | - | - | -
Metabolism (Formation/Degradation) of HisTrpHis | 2 H2O + Histidyl-Tryptophanyl-Histidine <-> 2 L-Histidine + L-Tryptophan | cytosol | - | - | -
Metabolism (Formation/Degradation) of GluMetHis | 2 H2O + Glutamyl-Methioninyl-Histidine <-> L-Glutamate + L-Methionine + L-Histidine | cytosol | - | - | -
Metabolism (Formation/Degradation) of GluGlu | H2O + Glutamyl-Glutamate <-> 2 L-Glutamate | cytosol | - | - | -
Metabolism (Formation/Degradation) of GluIleLys | 2 H2O + Glutamyl-Isoleucyl-Lysine <-> L-Glutamate + L-Lysine + L-Isoleucine | cytosol | - | - | -
Metabolism (Formation/Degradation) of GluLeu | H2O + Glutamyl-Leucine <-> L-Glutamate + L-Leucine | cytosol | - | - | -
Metabolism (Formation/Degradation) of GluMet | H2O + Glutamyl-Methionine <-> L-Glutamate + L-Methionine | cytosol | - | - | -
Metabolism (Formation/Degradation) of GluThrLys | 2 H2O + Glutamyl-Threonyl-Lysine <-> L-Glutamate + L-Threonine + L-Lysine | cytosol | - | - | -
Metabolism (Formation/Degradation) of HisGlu | H2O + Histidyl-Glutamate <-> L-Glutamate + L-Histidine | cytosol | - | - | -
Metabolism (Formation/Degradation) of HisLysGlu | 2 H2O + Histidyl-Lysyl-Glutamate <-> L-Glutamate + L-Lysine + L-Histidine | cytosol | - | - | -
Metabolism (Formation/Degradation) of LysGluGlu | 2 H2O + Lysyl-Glutamyl-Glutamate <-> 2 L-Glutamate + L-Lysine | cytosol | - | - | -
Metabolism (Formation/Degradation) of ProGluLys | 2 H2O + Prolyl-Glutamatsyl-Lysine <-> L-Glutamate + L-Lysine + L-Proline | cytosol | - | - | -
Metabolism (Formation/Degradation) of SerGlyGlu | 2 H2O + Seryl-Glycyl-Glutamate <-> L-Glutamate + Glycine + L-Serine | cytosol | - | - | -
Metabolism (Formation/Degradation) of TrpGluGly | 2 H2O + Tryptophanyl-Glutamyl-Glycine <-> L-Glutamate + Glycine + L-Tryptophan | cytosol | - | - | -
Metabolism (Formation/Degradation) of TrpGluLeu | 2 H2O + Tryptophanyl-Glutamyl-Leucine <-> L-Glutamate + L-Leucine + L-Tryptophan | cytosol | - | - | -
Metabolism (Formation/Degradation) of TrpGluPro | 2 H2O + Tryptophanyl-Glutamyl-Proline <-> L-Glutamate + L-Tryptophan + L-Proline | cytosol | - | - | -
Metabolism (Formation/Degradation) of TrpGlutyr | 2 H2O + Tryptophanyl-Glutamyl-Tyrosine <-> L-Glutamate + L-Tyrosine + L-Tryptophan | cytosol | - | - | -
Metabolism (Formation/Degradation) of TrpThrGlu | 2 H2O + Tryptophanyl-Threonyl-Glutamate <-> L-Glutamate + L-Threonine + L-Tryptophan | cytosol | - | - | -
Metabolism (Formation/Degradation) of TyrGlu | H2O + Tyrosyl-Glutamate <-> L-Glutamate + L-Tyrosine | cytosol | - | - | -
Metabolism (Formation/Degradation) of GlytyrLys | 2 H2O + Glycyl-Tyrosyl-Lysine <-> Glycine + L-Lysine + L-Tyrosine | cytosol | - | - | -
Metabolism (Formation/Degradation) of GlyLysPhe | 2 H2O + Glycyl-Lysyl-Phenylalanine <-> Glycine + L-Lysine + L-Phenylalanine | cytosol | - | - | -
Metabolism (Formation/Degradation) of GlyValHis | 2 H2O + Glycyl-Valyl-Histidine <-> Glycine + L-Histidine + L-Valine | cytosol | - | - | -
Metabolism (Formation/Degradation) of HisGlyLys | 2 H2O + Histidyl-Lysyl-Lysine <-> Glycine + L-Lysine + L-Histidine | cytosol | - | - | -
Metabolism (Formation/Degradation) of TrpGlyVal | 2 H2O + Tryptophanyl-Glycyl-Valine <-> Glycine + L-Tryptophan + L-Valine | cytosol | - | - | -
Metabolism (Formation/Degradation) of IleTrptyr | 2 H2O + Isolecyl-Tryptophanyl-Tyrosine <-> L-Tyrosine + L-Isoleucine + L-Tryptophan | cytosol | - | - | -
Metabolism (Formation/Degradation) of HisLysIle | 2 H2O + Histidyl-Lysyl-Isoleucine <-> L-Lysine + L-Histidine + L-Isoleucine | cytosol | - | - | -
Metabolism (Formation/Degradation) of HisHisLys | 2 H2O + Histidyl-Histidyl-Lysine <-> L-Lysine + 2 L-Histidine | cytosol | - | - | -
Metabolism (Formation/Degradation) of HisLysThr | 2 H2O + Histidyl-Lysyl-Threonine <-> L-Threonine + L-Lysine + L-Histidine | cytosol | - | - | -
Metabolism (Formation/Degradation) of HisLysVal | 2 H2O + Histidyl-Lysyl-Valine <-> L-Lysine + L-Histidine + L-Valine | cytosol | - | - | -
Metabolism (Formation/Degradation) of HisMet | H2O + Histidyl-Methionine <-> L-Methionine + L-Histidine | cytosol | - | - | -
Metabolism (Formation/Degradation) of HisProLys | 2 H2O + Histidyl-Prolyl-Lysine <-> L-Lysine + L-Histidine + L-Proline | cytosol | - | - | -
Metabolism (Formation/Degradation) of MetHisLys | 2 H2O + Methionyl-Histidyl-Lysine <-> L-Lysine + L-Methionine + L-Histidine | cytosol | - | - | -
Metabolism (Formation/Degradation) of PheLeuHis | 2 H2O + Phenylalanyl-Leucyl-Histidine <-> L-Histidine + L-Leucine + L-Phenylalanine | cytosol | - | - | -
Metabolism (Formation/Degradation) of ProHis | H2O + Prolyl-Histidine <-> L-Histidine + L-Proline | cytosol | - | - | -
Metabolism (Formation/Degradation) of ProHistyr | 2 H2O + Prolyl-Histidyl-Tyrosine <-> H+ + L-Histidine + L-Tyrosine + L-Proline | cytosol | - | - | -
Metabolism (Formation/Degradation) of SerLysHis | 2 H2O + Seryl-Lysyl-Histidine <-> L-Serine + L-Lysine + L-Histidine | cytosol | - | - | -
Metabolism (Formation/Degradation) of SerTrpHis | 2 H2O + Seryl-Tryptophanyl-Histidine <-> L-Serine + L-Histidine + L-Tryptophan | cytosol | - | - | -
Metabolism (Formation/Degradation) of ThrHisHis | 2 H2O + Threonyl-Histidinyl-Histidine <-> L-Threonine + 2 L-Histidine | cytosol | - | - | -
Metabolism (Formation/Degradation) of TrpHisMet | 2 H2O + Tryptophanyl-Histidyl-Methionine <-> L-Methionine + L-Histidine + L-Tryptophan | cytosol | - | - | -
Metabolism (Formation/Degradation) of MetMetIle | 2 H2O + Methionyl-Methionyl-Isoleucine <-> 2 L-Methionine + L-Isoleucine | cytosol | - | - | -
Metabolism (Formation/Degradation) of IleProLys | 2 H2O + Isolecyl-Prolyl-Lysine <-> L-Lysine + L-Isoleucine + L-Proline | cytosol | - | - | -
Metabolism (Formation/Degradation) of LysPheIle | 2 H2O + Lysyl-Phenylalanyl-Isoleucine <-> L-Lysine + L-Isoleucine + L-Phenylalanine | cytosol | - | - | -
Metabolism (Formation/Degradation) of LystyrIle | 2 H2O + Lysyl-Tyrosyl-Isoleucine <-> L-Lysine + L-Tyrosine + L-Isoleucine | cytosol | - | - | -
Metabolism (Formation/Degradation) of TrpIleLys | 2 H2O + Tryptophanyl-Isoleucyl-Lysine <-> L-Lysine + L-Isoleucine + L-Tryptophan | cytosol | - | - | -
Metabolism (Formation/Degradation) of TrpIleTrp | 2 H2O + Tryptophanyl-Isoleucyl-Tryptophan <-> L-Isoleucine + 2 L-Tryptophan | cytosol | - | - | -
Metabolism (Formation/Degradation) of TrpThrIle | 2 H2O + Tryptophanyl-Threonyl-Isoleucine <-> L-Threonine + L-Isoleucine + L-Tryptophan | cytosol | - | - | -
Metabolism (Formation/Degradation) of PhePheThr | 2 H2O + Phenylalanyl-Phenylalaninyl-Threonine <-> L-Threonine + 2 L-Phenylalanine | cytosol | - | - | -
Metabolism (Formation/Degradation) of LysValPhe | 2 H2O + Lysyl-Valyl-Phenylalanine <-> L-Lysine + L-Phenylalanine + L-Valine | cytosol | - | - | -
Metabolism (Formation/Degradation) of LysLysLys | 2 H2O + Lysyl-Lysyl-Lysine <-> 3 L-Lysine | cytosol | - | - | -
Metabolism (Formation/Degradation) of LysValTrp | 2 H2O + Lysyl-Valyl-Tryptophan <-> L-Lysine + L-Tryptophan + L-Valine | cytosol | - | - | -
Metabolism (Formation/Degradation) of PheLysPro | 2 H2O + Phenylalanyl-Lysyl-Proline <-> L-Lysine + L-Phenylalanine + L-Proline | cytosol | - | - | -
Metabolism (Formation/Degradation) of PheThrLys | 2 H2O + Phenylalanyl-Threonyl-Lysine <-> L-Threonine + L-Lysine + L-Phenylalanine | cytosol | - | - | -
Metabolism (Formation/Degradation) of PhetyrLys | 2 H2O + Phenylalanyl-Tyrosinyl-Lysine <-> L-Lysine + L-Tyrosine + L-Phenylalanine | cytosol | - | - | -
Metabolism (Formation/Degradation) of ProLysPro | 2 H2O + Prolyl-Lysyl-Proline <-> L-Lysine + 2 L-Proline | cytosol | - | - | -
Metabolism (Formation/Degradation) of ProTrpLys | 2 H2O + Prolyl-Tryptophanyl-Lysine <-> L-Lysine + L-Tryptophan + L-Proline | cytosol | - | - | -
Metabolism (Formation/Degradation) of SerPheLys | 2 H2O + Seryl-Phenylalanyl-Lysine <-> L-Serine + L-Lysine + L-Phenylalanine | cytosol | - | - | -
Metabolism (Formation/Degradation) of TrpLys | H2O + Tryptophanyl-Lysine <-> L-Lysine + L-Tryptophan | cytosol | - | - | -
Metabolism (Formation/Degradation) of ValLystyr | 2 H2O + Valyl-Lysyl-Tyrosine <-> L-Lysine + L-Tyrosine + L-Valine | cytosol | - | - | -
Metabolism (Formation/Degradation) of Leutyrtyr | 2 H2O + Leucyl-Tyrosyl-Tyrosine <-> 2 L-Tyrosine + L-Leucine | cytosol | - | - | -
Metabolism (Formation/Degradation) of LeuLeuTrp | 2 H2O + Leucyl-Leucyl-Tryptophan <-> 2 L-Leucine + L-Tryptophan | cytosol | - | - | -
Metabolism (Formation/Degradation) of LeuPro | H2O + Leucyl-Proline <-> L-Leucine + L-Proline | cytosol | - | - | -
Metabolism (Formation/Degradation) of LeuSerTrp | 2 H2O + Leucyl-Seryl-Tryptophan <-> L-Serine + L-Leucine + L-Tryptophan | cytosol | - | - | -
Metabolism (Formation/Degradation) of LeuTrp | H2O + Leucyl-Tryptophan <-> L-Leucine + L-Tryptophan | cytosol | - | - | -
Metabolism (Formation/Degradation) of LeuVal | H2O + Leucyl-Valine <-> L-Leucine + L-Valine | cytosol | - | - | -
Metabolism (Formation/Degradation) of PheLeu | H2O + Phenylalanyl-Leucine <-> L-Leucine + L-Phenylalanine | cytosol | - | - | -
Metabolism (Formation/Degradation) of PheTrpLeu | 2 H2O + Phenylalanyl-Tryptophanyl-Leucine <-> L-Leucine + L-Tryptophan + L-Phenylalanine | cytosol | - | - | -
Metabolism (Formation/Degradation) of TrpLeuVal | 2 H2O + Tryptophanyl-Leucyl-Valine <-> L-Leucine + L-Tryptophan + L-Valine | cytosol | - | - | -
Metabolism (Formation/Degradation) of TrpProLeu | 2 H2O + Tryptophanyl-Prolyl-Leucine <-> L-Leucine + L-Tryptophan + L-Proline | cytosol | - | - | -
Metabolism (Formation/Degradation) of ValLeuPhe | 2 H2O + Valyl-Leucyl-Phenylalanine <-> L-Leucine + L-Phenylalanine + L-Valine | cytosol | - | - | -
Metabolism (Formation/Degradation) of MetTrpPhe | 2 H2O + Methionyl-Tryptophanyl-Phenylalanine <-> L-Methionine + L-Tryptophan + L-Phenylalanine | cytosol | - | - | -
Metabolism (Formation/Degradation) of ThrtyrMet | 2 H2O + Threonyl-Tyrosyl-Methionine <-> L-Threonine + L-Methionine + L-Tyrosine | cytosol | - | - | -
Metabolism (Formation/Degradation) of TrpMetVal | 2 H2O + Tryptophanyl-Methionyl-Valine <-> L-Methionine + L-Tryptophan + L-Valine | cytosol | - | - | -
Metabolism (Formation/Degradation) of TyrValMet | 2 H2O + Tyrosyl-Valyl-Methionine <-> L-Methionine + L-Tyrosine + L-Valine | cytosol | - | - | -
Metabolism (Formation/Degradation) of Phetyr | H2O + Phenylalanyl-Tyrosine <-> L-Tyrosine + L-Phenylalanine | cytosol | - | - | -
Metabolism (Formation/Degradation) of PhePhe | H2O + Phenylalanyl-Phenylalanine <-> 2 L-Phenylalanine | cytosol | - | - | -
Metabolism (Formation/Degradation) of PheSerTrp | 2 H2O + Phenylalanyl-Seryl-Tryptophan <-> L-Serine + L-Tryptophan + L-Phenylalanine | cytosol | - | - | -
Metabolism (Formation/Degradation) of ProPhe | H2O + Prolyl-Phenylalanine <-> L-Phenylalanine + L-Proline | cytosol | - | - | -
Metabolism (Formation/Degradation) of TrpPhe | H2O + Tryptophanyl-Phenylalanine <-> L-Tryptophan + L-Phenylalanine | cytosol | - | - | -
Metabolism (Formation/Degradation) of TyrPhetyr | 2 H2O + Tyrosyl-Phenylalanyl-Tyrosine <-> 2 L-Tyrosine + L-Phenylalanine | cytosol | - | - | -
Metabolism (Formation/Degradation) of TyrTrpPhe | 2 H2O + Tyrosyl-Tryptophanyl-Phenylalanine <-> L-Tyrosine + L-Tryptophan + L-Phenylalanine | cytosol | - | - | -
Metabolism (Formation/Degradation) of ValTrpPhe | 2 H2O + Valyl-Tryptophanyl-Phenylalanine <-> L-Tryptophan + L-Phenylalanine + L-Valine | cytosol | - | - | -
Metabolism (Formation/Degradation) of ProTrpThr | 2 H2O + Prolyl-Tryptophanyl-Threonine <-> L-Threonine + L-Tryptophan + L-Proline | cytosol | - | - | -
Metabolism (Formation/Degradation) of ProProPro | 2 H2O + Prolyl-Prolyl-Proline <-> 3 L-Proline | cytosol | - | - | -
Metabolism (Formation/Degradation) of TrpProVal | 2 H2O + Tryptophanyl-Prolyl-Valine <-> L-Tryptophan + L-Proline + L-Valine | cytosol | - | - | -
Metabolism (Formation/Degradation) of ValProTrp | 2 H2O + Valyl-Prolyl-Tryptophan <-> L-Tryptophan + L-Proline + L-Valine | cytosol | - | - | -
Metabolism (Formation/Degradation) of TrpGlyLeu | L-Tryptophan + Glycylleucine <-> H2O + Tryptophanyl-Glycyl-Leucine | cytosol | - | - | -
Metabolism (Formation/Degradation) of TrpGlyPhe | L-Tryptophan + Glycyl-Phenylalanine <-> H2O + Tryptophanyl-Glycyl-Phenylalanine | cytosol | - | - | -
Metabolism (Formation/Degradation) of TrpProGly | L-Tryptophan + L-Prolinylglycine <-> H2O + H+ + Tryptophanyl-Prolyl-Glycine | cytosol | - | - | -
Metabolism (Formation/Degradation) of TrpSertyr | 2 H2O + Tryptophanyl-Seryl-Tyrosine <-> L-Serine + L-Tyrosine + L-Tryptophan | cytosol | - | - | -
Metabolism (Formation/Degradation) of TrpThrtyr | 2 H2O + Tryptophanyl-Threonyl-Tyrosine <-> L-Threonine + L-Tyrosine + L-Tryptophan | cytosol | - | - | -
Metabolism (Formation/Degradation) of TyrThr | H2O + Tyrosyl-Threonine <-> L-Threonine + L-Tyrosine | cytosol | - | - | -
Metabolism (Formation/Degradation) of Trptyrtyr | 2 H2O + Tryptophanyl-Tyrosyl-Tyrosine <-> 2 L-Tyrosine + L-Tryptophan | cytosol | - | - | -
Metabolism (Formation/Degradation) of ValTrpVal | 2 H2O + Valyl-Tryptophanyl-Valine <-> L-Tryptophan + 2 L-Valine | cytosol | - | - | -
Metabolism (Formation/Degradation) of ValVal | H2O + Valyl-Valine <-> 2 L-Valine | cytosol | - | - | -
Metabolism (Formation/Degradation) of Tyrtyr | H2O + Tyrosyl-Tyrosine <-> 2 L-Tyrosine | cytosol | - | - | -